LPS lipid A biosynthesis in Acinetobacter baumannii (strain ACICU)

Class: Bacterial outer membrane biogenesis

Member: Bifunctional protein GlmU, gene glmU (ACICU_03593), UniProt B2I2B5, EC 2.7.7.23, 2.3.1.157
  alpha-D-glucosamine 1-phosphate + acetyl-CoA = N-acetyl-alpha-D-glucosamine 1-phosphate + CoA + H(+) [RHEA:13725]
  N-acetyl-alpha-D-glucosamine 1-phosphate + UTP + H(+) = UDP-N-acetyl-alpha-D-glucosamine + diphosphate [RHEA:13509]
  Cofactors: Mg(2+)
  Location: Cytoplasm
  Evidence for the pathway: by sequence model
Member: UDP-3-O-acylglucosamine N-acyltransferase, gene lpxD (ACICU_02090), UniProt B2I321, EC 2.3.1.191
  a UDP-3-O-[(3R)-3-hydroxyacyl]-alpha-D-glucosamine + a (3R)-hydroxyacyl-[ACP] = a UDP-2-N,3-O-bis[(3R)-3-hydroxyacyl]-alpha-D-glucosamine + holo-[ACP] + H(+) [RHEA:53836]
  Function: Catalyzes the N-acylation of UDP-3-O-acylglucosamine using 3-hydroxyacyl-ACP as the acyl donor. Is involved in the biosynthesis of lipid A, a phosphorylated glycolipid that anchors the lipopolysaccharide to the outer membrane of the cell.
  Evidence for the pathway: by sequence model
